Organism: Methanothermobacter thermautotrophicus (strain ATCC 29096 / DSM 1053 / JCM 10044 / NBRC 100330 / Delta H) (Methanobacterium thermoautotrophicum)

Sub-pathway: NAD(+) from deamido-NAD(+) (ammonia route)
Step 1 of 1: NH(3)-dependent NAD(+) synthetase, gene nadE (MTH_1510), UniProt O27554, EC 6.3.1.5
  deamido-NAD(+) + NH4(+) + ATP = AMP + diphosphate + NAD(+) + H(+) [RHEA:21188]
  Function: Catalyzes the ATP-dependent amidation of deamido-NAD to form NAD. Uses ammonia as a nitrogen source.
  Evidence for the pathway: by sequence model

Sub-pathway: NAD(+) from nicotinamide D-ribonucleotide
Step 1 of 1: Nicotinamide-nucleotide adenylyltransferase, gene MTH_150, UniProt O26253, EC 2.7.7.1
  beta-nicotinamide D-ribonucleotide + ATP + H(+) = diphosphate + NAD(+) [RHEA:21360]
  Location: Cytoplasm

Sub-pathway: iminoaspartate from L-aspartate (dehydrogenase route)
Step 1 of 1: L-aspartate dehydrogenase, gene nadX (MTH_973), UniProt O27054, EC 1.4.1.21
  L-aspartate + NADP(+) + H2O = oxaloacetate + NH4(+) + NADPH + H(+) [RHEA:11784]
  L-aspartate + NAD(+) + H2O = oxaloacetate + NH4(+) + NADH + H(+) [RHEA:11788]
  Evidence for the pathway: by sequence model

Sub-pathway: quinolinate from iminoaspartate
Step 1 of 1: Quinolinate synthase, gene nadA (MTH_1827), UniProt O27855, EC 2.5.1.72
  iminosuccinate + dihydroxyacetone phosphate => quinolinate + phosphate + 2 H2O + H(+) [RHEA:25888]
  Cofactors: [4Fe-4S] cluster
  Location: Cytoplasm
  Function: Catalyzes the condensation of iminoaspartate with dihydroxyacetone phosphate to form quinolinate.
  Evidence for the pathway: by sequence model

Sub-pathway: nicotinate D-ribonucleotide from quinolinate
Step 1 of 1: Probable nicotinate-nucleotide pyrophosphorylase [carboxylating], gene nadC (MTH_1832), UniProt O27860, EC 2.4.2.19
  nicotinate beta-D-ribonucleotide + CO2 + diphosphate = quinolinate + 5-phospho-alpha-D-ribose 1-diphosphate + 2 H(+) [RHEA:12733]

Pathway: NAD(+) biosynthesis (cofactor biosynthesis) in Methanothermobacter thermautotrophicus (strain ATCC 29096 / DSM 1053 / JCM 10044 / NBRC 100330 / Delta H) (Methanobacterium thermoautotrophicum).
